Pathway figure: Metabolic reprogramming is mediated by HPV 16 E6 variants through c-Myc, hypoxia-inducible factor (HIF)-1A, WNT, and miR-21
Paper: Metabolic Reprogramming in Cancer: Role of HPV 16 Variants. Adán Arizmendi-Izazaga, et al. Pathogens. 2021 Mar;10(3):347. PMC7999907, F3
Automatic matches of the figure's words to Homo sapiens gene names (unchecked): APC, CTNNB1, VHL, IDH2, LDHA, STAT3, CD36, PPARGC1B, FASN

Caption: Metabolic reprogramming is mediated by HPV 16 E6 variants through c-Myc, hypoxia-inducible factor (HIF)-1α, WNT, and miR-21. The E6 variant E-A126 with the R8Q mutation promotes the glycolytic pathway by activating the Wnt/β-catenin pathway. Variants of the AA sublineage activate the mitogen-activated protein kinases (MAPK) pathway that increases HIF-1α levels. The protein β-catenin translocates to the nucleus accompanied by PKM2 and induces the expression of c-Myc. These variants also decrease the levels of the isocitrate dehydrogenase 1 (IDH2) enzyme necessary to obtain α-ketoglutarate, one of the substrates of the prolyl-4-hydroxylases (PHDs) enzymes. On the other hand, the As sublineage variants decrease the von Hippel Lindau (VHL) ubiquitin ligase levels, both enzymes are necessary for HIF-1α to be degraded via the 26S proteasome. Therefore, the variants of the AA and As sublineages increase the levels of HIF-1α, avoiding its degradation via the proteasome. Consequently, HIF-1α stabilizes and translocates to the nucleus. Both HIF-1α and c-Myc increase the levels of glycolysis enzymes such as hexokinase 2 (HK2), phosphofructokinase 1 (PFK1), pyruvate kinase M2 (PKM2), lactate dehydrogenase A (LDH-A), as well, lactate levels increase. The STAT3 activator increases glycolysis, decreases mitochondrial activity and allows the transcription of miR-21, which is also positively regulated by variants of the As sublineage. MiR-21 inhibits the PPARGC1B messenger. The levels of the CD36 transcriptional repressor PPARGC1B decrease and allow the expression and translocation of CD36. In this way, miR-21 regulates the entry and synthesis of fatty acids in the cell by the effect of the variants of the AA and As sublineages.
